Text mining of the figure suggests these Homo sapiens genes: ATF6, EIF2A, ATF4, BAX, TRAF2
Text mining of the figure suggests these Mus musculus genes: Atf6, Eif2a, Atf4, Bax, Traf2

Caption: Endoplasmic reticulum stress is a harmful process that induces apoptosis mediated by CAAT/enhancer-binding protein (C/EBP) homologous protein (CHOP), caspase-12, and JNK. Glucose-regulated protein 78 (GRP78) dissociates from protein kinase R-like endoplasmic reticulum kinase (PERK), ATF6, and IRE1 and ultimately initiates proapoptotic signaling pathways by activating CHOP. All three pathways of the UPR can induce CHOP activation. Phosphorylated eukaryotic initiation factor 2α (IF2α) can promote ATF4 expression and then activate the expression of the downstream protein CHOP and induce cell apoptosis. Furthermore, the translation of CHOP is regulated by ATF6. CHOP can increase the expression of Bim, death receptor 5 (DR5), Bax, and Bak and inhibit the expression of Bcl-2 to play a proapoptotic role. The IRE1 pathway and caspase-7 pathway can cause activation of caspase-12. Activated caspase-12 promotes the activation of caspase-3/9 and eventually leads to apoptosis. TRAF2 recruits and activates ASK1, which subsequently phosphorylates and activates JNK.
Paper: Endoplasmic Reticulum Stress and the Unfolded Protein Response in Cerebral Ischemia/Reperfusion Injury. Lei Wang, et al. Front Cell Neurosci. 2022;16:864426. PMC9114642, F2
Pathway figure: Endoplasmic Reticulum Stress and the Unfolded Protein Response in Cerebral Ischemia/Reperfusion Injury
